SMG1 nonsense mediated mRNA decay associated PI3K related kinase
Class: enzyme
Family: SMG1 subfamily
Genes: human SMG1; mouse Smg1; rat Smg1

Ligands:
compound 11j [PMID: 23021994] (inhibitor, inhibition, selective; pIC50 10.0; human; PMID 23021994)